RHEA:19349: (R)-dehydropantoate dehydrogenase

Enzyme classification: EC 1.2.1.33, (R)-dehydropantoate dehydrogenase
Equation: (R)-4-dehydropantoate + NAD(+) + H2O = (R)-3,3-dimethylmalate + NADH + 2 H(+)
Participants:
- (R)-4-dehydropantoate: CHEBI:57849; formula C6H9O4, charge -1; SMILES CC(C)(C=O)[C@@H](O)C(=O)[O-]
- NAD(+) [NAD(1−)]: CHEBI:57540; formula C21H26N7O14P2, charge -1; SMILES NC(=O)c1ccc[n+]([C@@H]2O[C@H](COP(=O)([O-])OP(=O)([O-])OC[C@H]3O[C@@H](n4cnc5c(N)ncnc54)[C@H](O)[C@@H]3O)[C@@H](O)[C@H]2O)c1
- H2O [water]: CHEBI:15377; formula H2O, charge 0; SMILES O
- (R)-3,3-dimethylmalate [(R)-3,3-dimethylmalate(2−)]: CHEBI:57424; formula C6H8O5, charge -2; SMILES CC(C)(C(=O)[O-])[C@@H](O)C(=O)[O-]
- NADH [NADH(2−)]: CHEBI:57945; formula C21H27N7O14P2, charge -2; SMILES NC(=O)C1=CN([C@@H]2O[C@H](COP(=O)([O-])OP(=O)([O-])OC[C@H]3O[C@@H](n4cnc5c(N)ncnc54)[C@H](O)[C@@H]3O)[C@@H](O)[C@H]2O)C=CC1
- 2 x H(+) [hydron]: CHEBI:15378; formula H, charge 1; SMILES [H+]
Reaction SMILES (left to right): CC(C)(C=O)[C@@H](O)C(=O)[O-].NC(=O)C1=CC=C[N+]([C@@H]2O[C@H](COP(=O)([O-])OP(=O)([O-])OC[C@H]3O[C@@H](N4C=NC5=C4N=CN=C5N)[C@H](O)[C@@H]3O)[C@@H](O)[C@H]2O)=C1.[H]O[H]>>CC(C)(C(=O)[O-])[C@@H](O)C(=O)[O-].NC(=O)C1=CN([C@@H]2O[C@H](COP(=O)([O-])OP(=O)([O-])OC[C@H]3O[C@@H](N4C=NC5=C4N=CN=C5N)[C@H](O)[C@@H]3O)[C@@H](O)[C@H]2O)C=CC1.[H+].[H+]
Status: approved, chemically balanced.
Gene Ontology function: GO:0047509 (R)-dehydropantoate dehydrogenase activity
Cross-references: MetaCyc R-DEHYDROPANTOATE-DEHYDROGENASE-RXN; KEGG R03198
Specific form of: an aldehyde + NAD(+) + H2O = a carboxylate + NADH + 2 H(+) (RHEA:16185)

Literature: PMID:4287371
